Relations of Homo sapiens ALAD in Recon X, through Pathway Commons
Pathway Commons derived these pairs by rule from the database's reactions. Any PMIDs belong to those reactions, and may not test the pair.

ALAD catalyses a step that precedes the step catalysed by HMBS [PMID 457661, 2875434, 6769048, 7354069, 7354072, 10706561 and 4 more].
ALAD controls consumption of 5-aminolevulinic acid [PMID 8687997, 30025905].
ALAD controls production of porphobilinogen(1-) [PMID 457661, 7354072, 10706561, 11032836, 11032841, 15381398].